Conceptual model of PE degradation and downstream metabolic pathways in strain A34 grown on PE as the sole carbon source (adapted from Ref
Harnessing microbial power to degrade hydrocarbon‐based plastics. Hui Li, et al. mLife. 2026 Jun;5(3). PMC13327627, F3

Conceptual model of PE degradation and downstream metabolic pathways in strain A34 grown on PE as the sole carbon source (adapted from Ref.76). As a representative example, we illustrate how integrated multi‐omics approaches can resolve the enzymatic and metabolic steps underlying microbial plastic degradation, thereby providing context for the plastic‐degradation pathways. Pathways were inferred from proteomics, FTIR, and GC–MS data. Solid arrows denote confirmed one‐step reactions, while dashed arrows indicate steps lacking proteomic support or involving unknown enzymes. The initial depolymerization of PE (dashed arrow) may involve multiple extracellular enzymes, including multicopper oxidase, catalase–peroxidase, esterase, and lipase. The orange frame highlights key extracellular depolymerization enzymes. Color coding: light brown, fatty acid β‐oxidation and associated biosynthetic pathways; light green, the TCA cycle, the pyruvate cycle, glyoxylate shunt, and the GABA pathway; light red, glycolysis, glycogenolysis, and the pentose phosphate pathway; and light blue, amino acid and secondary metabolite biosynthesis76. AD, alcohol dehydrogenase; FTIR, Fourier transform infrared spectroscopy; GABA, gamma‐aminobutyric acid; MCE, mammalian cell entry; PEP, phosphoenolpyruvate; TCA, tricarboxylic acid cycle
